Relations of Homo sapiens PES1 in Comparative Toxicogenomics Database, through Pathway Commons
This database curates links between chemicals and genes. Its gene-to-gene pairs are inferred by rule, often only because both genes are linked to the same chemical, so the cited papers may not show a direct effect.

PES1 has its expression controlled by FGF2 [PMID 37664457]; INS [PMID 28628672].
PES1 has its state changed by OGA.
PES1 is affected by 17beta-estradiol [PMID 31614463, 32387340]; 3-isobutyl-1-methyl-7H-xanthine [PMID 28628672]; CGP 52608 [PMID 28238834]; Delta(9)-tetrahydrocannabinol [PMID 29691375]; Licochalcone A [PMID 34845814]; Selenium [PMID 19244175]; T-2 toxin [PMID 34581912]; Vitamin E [PMID 19244175]; afimoxifene [PMID 21233418]; aflatoxin B1 [PMID 30157460]; atrazine [PMID 22378314]; benzo[a]pyrene [PMID 27901495]; bisphenol A [PMID 28628672, 37567409]; bisphenol F [PMID 28628672]; cyclosporin A [PMID 25562108]; dexamethasone [PMID 28628672]; doxorubicin [PMID 29803840]; enzyme inhibitor [PMID 23301498]; estrogen [PMID 21233418]; indometacin [PMID 28628672]; ivermectin [PMID 32959892]; potassium chromate [PMID 22714537]; ribonucleotide.
PES1 is in a complex with RORA.